Kinase: Akt3 (Akt serine/threonine kinase 3)
Species: Mus musculus
Database: PhosphoSitePlus kinase-substrate dataset
Notation: residue and position, then seven residues on each side, with modifiable residues in lower case

Substrates (5):
- Dapk2 (death-associated protein kinase 2): T369 HPRRRssts______ (in vivo)
- Irf7 (interferon regulatory factor 7): S437 SsLGLCLssTNsLYE (in vivo, human kinase); S438 sLGLCLssTNsLYED (in vivo, human kinase)
- Tsc2 (TSC complex subunit 2): T1465 GLRPRGYtISDSAPS (in vivo, human kinase)
- Gsk3b (glycogen synthase kinase 3 beta): S9 SGRPRttsFAEsCKP (in vivo, human kinase)
- Irf3 (interferon regulatory factor 3): S378 MAREGGAssLKTVDL (in vivo, human kinase)
